Organism: Homo sapiens
Source: HGNC, mainclass

Members (8):
IGHMBP2, ZFAND1, ZFAND2A, ZFAND2B, ZFAND3, ZFAND4, ZFAND5, ZFAND6

Category: Zinc fingers AN1-type